phosphoethanolamine N-methyltransferase
Rhea reaction RHEA:20365

Enzyme classification: EC 2.1.1.103, phosphoethanolamine N-methyltransferase
Equation: phosphoethanolamine + S-adenosyl-L-methionine = N-methylethanolamine phosphate + S-adenosyl-L-homocysteine + H(+)
Left side:
- phosphoethanolamine [O-phosphonatoethanaminium(1−)]: CHEBI:58190; formula C2H7NO4P, charge -1; SMILES [NH3+]CCOP(=O)([O-])[O-]
- S-adenosyl-L-methionine [S-adenosyl-L-methionine zwitterion]: CHEBI:59789; formula C15H23N6O5S, charge 1; SMILES C[S+](CC[C@H]([NH3+])C(=O)[O-])C[C@H]1O[C@@H](n2cnc3c(N)ncnc32)[C@H](O)[C@@H]1O
Right side:
- N-methylethanolamine phosphate [N-methylethanolaminium phosphate(1−)]: CHEBI:57781; formula C3H9NO4P, charge -1; SMILES C[NH2+]CCOP(=O)([O-])[O-]
- S-adenosyl-L-homocysteine [S-adenosyl-L-homocysteine zwitterion]: CHEBI:57856; formula C14H20N6O5S, charge 0; SMILES Nc1ncnc2c1ncn2[C@@H]1O[C@H](CSCC[C@H]([NH3+])C(=O)[O-])[C@@H](O)[C@H]1O
- H(+) [hydron]: CHEBI:15378; formula H, charge 1; SMILES [H+]
Reaction SMILES (left to right): [NH3+]CCOP(=O)([O-])[O-].C[S+](CC[C@H]([NH3+])C(=O)[O-])C[C@H]1O[C@@H](N2C=NC3=C2N=CN=C3N)[C@H](O)[C@@H]1O>>C[NH2+]CCOP(=O)([O-])[O-].NC1=NC=NC2=C1N=CN2[C@@H]1O[C@H](CSCC[C@H]([NH3+])C(=O)[O-])[C@@H](O)[C@H]1O.[H+]
Status: approved, chemically balanced.
Gene Ontology function: GO:0000234 phosphoethanolamine N-methyltransferase activity
Cross-references: MetaCyc 2.1.1.103-RXN; KEGG R02037

Enzymes curated in Swiss-Prot (9 proteins, 6 organisms):
- Arabidopsis thaliana (Mouse-ear cress): NMT2, Phosphoethanolamine N-methyltransferase 2 (Q944H0; physiological direction left-to-right; experimental; PMID:30381317); NMT3, Phosphoethanolamine N-methyltransferase 3 (Q9C6B9; physiological direction left-to-right; experimental; PMID:29777000); NMT1, Phosphoethanolamine N-methyltransferase 1 (Q9FR44; physiological direction left-to-right; experimental; PMID:11115895)
- Caenorhabditis elegans: pmt-1, Phosphoethanolamine N-methyltransferase 1 (Q23552; physiological direction left-to-right; experimental; PMID:17313371)
- Plasmodium falciparum (isolate 3D7): PMT, Phosphoethanolamine N-methyltransferase (Q8IDQ9; physiological direction left-to-right; experimental; PMID:15073329, PMID:15664981, PMID:18178564, PMID:18694927, PMID:22117061, PMID:22771008, PMID:25288796)
- Spinacia oleracea (Spinach): PEAMT, Phosphoethanolamine N-methyltransferase (Q9M571; physiological direction left-to-right; experimental; PMID:10799484)
- Triticum aestivum (Wheat): PEAMT2, Phosphoethanolamine N-methyltransferase (C8YTM5; physiological direction left-to-right; experimental; PMID:19762471); PEAMT1, Phosphoethanolamine N-methyltransferase 1 (Q8VYX1; physiological direction left-to-right; experimental; PMID:12011366, PMID:19762471)
- Zea mays (Maize): PEAMT1, Phosphoethanolamine N-methyltransferase 1 (A0A1D6NER6; physiological direction left-to-right; by similarity)

Literature: PMID:16666464, PMID:17313371
